Subunit: CLIC3
Organism: Homo sapiens

Complexes listed under this subunit:
1. CLIC3 x2 [PDB; PDB:3fy7, PDB:3kjy]